4-methyl-2-oxopentanoate + L-kynurenine = kynurenate + L-leucine + H2O
Rhea reaction RHEA:66068

Left side:
- 4-methyl-2-oxopentanoate: CHEBI:17865; formula C6H9O3, charge -1; SMILES CC(C)CC(=O)C(=O)[O-]
- L-kynurenine [L-kynurenine zwitterion]: CHEBI:57959; formula C10H12N2O3, charge 0; SMILES Nc1ccccc1C(=O)C[C@H]([NH3+])C(=O)[O-]
Right side:
- kynurenate: CHEBI:58454; formula C10H6NO3, charge -1; SMILES O=C([O-])c1cc(O)c2ccccc2n1
- L-leucine [L-leucine zwitterion]: CHEBI:57427; formula C6H13NO2, charge 0; SMILES CC(C)C[C@H]([NH3+])C(=O)[O-]
- H2O [water]: CHEBI:15377; formula H2O, charge 0; SMILES O
Reaction SMILES (left to right): CC(C)CC(=O)C(=O)[O-].NC1=CC=CC=C1C(=O)C[C@H]([NH3+])C(=O)[O-]>>O=C([O-])C1=NC2=C(C=CC=C2)C(O)=C1.CC(C)C[C@H]([NH3+])C(=O)[O-].[H]O[H]
Status: approved, chemically balanced.
Comment: Mutli-step reaction: RHEA:66072 + RHEA:42452

Enzymes curated in Swiss-Prot (5 proteins, 5 organisms):
- Aedes aegypti (Yellowfever mosquito) (Culex aegypti): KAT, Kynurenine aminotransferase (Q17CS8; experimental; PMID:15556614)
- Homo sapiens (Human): AADAT, Kynurenine/alpha-aminoadipate aminotransferase, mitochondrial (Q8N5Z0; physiological direction left-to-right; experimental; PMID:18620547)
- Bos taurus (Bovine): AADAT, Kynurenine/alpha-aminoadipate aminotransferase, mitochondrial (Q5E9N4; physiological direction left-to-right; by similarity)
- Mus musculus (Mouse): Aadat, Kynurenine/alpha-aminoadipate aminotransferase, mitochondrial (Q9WVM8; physiological direction left-to-right; by similarity)
- Rattus norvegicus (Rat): Aadat, Kynurenine/alpha-aminoadipate aminotransferase, mitochondrial (Q64602; physiological direction left-to-right; by similarity)

Literature: PMID:18620547, PMID:15556614
